Coenzyme A biosynthesis in Carboxydothermus hydrogenoformans (strain ATCC BAA-161 / DSM 6008 / Z-2901)

Class: Cofactor biosynthesis

Sub-pathway: CoA from (R)-pantothenate
Step 1 of 5: Type III pantothenate kinase, gene coaX (CHY_2370), UniProt Q3A9L7, EC 2.7.1.33
  (R)-pantothenate + ATP = (R)-4'-phosphopantothenate + ADP + H(+) [RHEA:16373]
  Cofactors: NH4(+), K(+)
  Location: Cytoplasm
  Evidence for the pathway: by sequence model
Step 4 of 5: Phosphopantetheine adenylyltransferase, gene coaD (CHY_1459), UniProt Q3AC43, EC 2.7.7.3
  (R)-4'-phosphopantetheine + ATP + H(+) = 3'-dephospho-CoA + diphosphate [RHEA:19801]
  Cofactors: Mg(2+)
  Location: Cytoplasm
  Evidence for the pathway: by sequence model
Step 5 of 5: Dephospho-CoA kinase, gene coaE (CHY_1647), UniProt Q3ABL6, EC 2.7.1.24
  3'-dephospho-CoA + ATP = ADP + CoA + H(+) [RHEA:18245]
  Location: Cytoplasm
  Evidence for the pathway: by sequence model
